Reaction: hexadecanoyl-CoA (MNXM1106160) + sphinganine (MNXM733692) = H(+) (MNXM1) + N-hexadecanoylsphinganine (MNXM46082) + CoA (MNXM727276)
Mass and charge balanced.
Compounds:
- hexadecanoyl-CoA (MNXM1106160; chebi:57379), C37H62N7O17P3S, charge -4, SMILES CCCCCCCCCCCCCCCC(=O)SCCNC(=O)CCNC(=O)[C@H](O)C(C)(C)COP(=O)([O-])OP(=O)([O-])OC[C@H]1O[C@@H](N2C=NC3=C2N=CN=C3N)[C@H](O)[C@@H]1OP(=O)([O-])[O-]
- sphinganine (MNXM733692; chebi:57817), C18H40NO2, charge 1, SMILES CCCCCCCCCCCCCCC[C@@H](O)[C@@H]([NH3+])CO
- H(+) (MNXM1; mnx:PROTON), H, charge 1, SMILES [H+]
- N-hexadecanoylsphinganine (MNXM46082; chebi:67042), C34H69NO3, charge 0, SMILES CCCCCCCCCCCCCCCC(=O)N[C@@H](CO)[C@H](O)CCCCCCCCCCCCCCC
- CoA (MNXM727276; chebi:57287), C21H32N7O16P3S, charge -4, SMILES CC(C)(COP(=O)([O-])OP(=O)([O-])OC[C@H]1O[C@@H](N2C=NC3=C2N=CN=C3N)[C@H](O)[C@@H]1OP(=O)([O-])[O-])[C@@H](O)C(=O)NCCC(=O)NCCS

The same reaction in each source database:
- MetaCyc: palmitoyl-CoA + sphinganine => N-(hexadecanoyl)-sphinganine + coenzyme A + H+
- Rhea: sphinganine + hexadecanoyl-CoA = N-hexadecanoylsphinganine + CoA + H(+)

Names: sphingoid base N-palmitoyltransferase
EC numbers: 2.3.1.291 (sphingoid base N-palmitoyltransferase)
Source identifiers: MetaCyc RXN-20367, Rhea 36539
MetaNetX MNXR167178
